# antitoxin MazE7
KEGG ortholog K26987
Symbol: mazE7

Genes in model organisms:
- Mycobacterium tuberculosis H37Rv: mazE7
